Organism: Gallus gallus
Source: Phospho.ELM

Substrates and sites (1):
- MYLK (myosin light chain kinase): S1748 GHAVRAIGRLSSMAMISGMSG; S1762 MISGMSGRKASGSSPTSPINA; PMID 2160950

Kinase or kinase group: CaM-KII group
